RHEA:86363: 5-bromoskatole synthase

Enzyme classification: EC 1.3.3.18, 5-bromoskatole synthase
Equation: L-tryptophan + O2 = skatole + hydrogen cyanide + H2O2 + CO2
Left side:
- L-tryptophan [L-tryptophan zwitterion]: CHEBI:57912; formula C11H12N2O2, charge 0; SMILES [NH3+][C@@H](Cc1c[nH]c2ccccc12)C(=O)[O-]
- O2 [dioxygen]: CHEBI:15379; formula O2, charge 0; SMILES O=O
Right side:
- skatole: CHEBI:9171; formula C9H9N, charge 0; SMILES Cc1c[nH]c2ccccc12
- hydrogen cyanide: CHEBI:18407; formula CHN, charge 0; SMILES C#N
- H2O2 [hydrogen peroxide]: CHEBI:16240; formula H2O2, charge 0; SMILES OO
- CO2 [carbon dioxide]: CHEBI:16526; formula CO2, charge 0; SMILES O=C=O
Status: approved, chemically balanced.
Cross-references: MetaCyc RXN-25323

Enzymes curated in Swiss-Prot (1 proteins, 1 organisms):
- Nostoc punctiforme (strain NIES-2108): sktA, 5-bromoskatole synthase (A0A367RF96; physiological direction left-to-right; experimental; PMID:39939147)

Literature: PMID:39939147
